DDR1: innate immunity interactions
Curated in InnateDB. Organism: Homo sapiens.

- DDR1 physically associates with COL1A1 (collagen) (physical association). solid phase assay, T cell, peripheral blood, PMID 21815193